Polg2 (MGI:MGI:1354947)
Organism: Mus musculus
Type: Gene Ontology causal activity model

Annotated activities:
- Polg2 has DNA-directed DNA polymerase activity [PMID 10666468]
- Polg2 acts causally upstream of or within mitochondrial DNA metabolic process [PMID 23197651]
- Polg2 acts causally upstream of or within DNA replication [PMID 10666468]
- Polg2 acts causally upstream of or within mitochondrion organization [PMID 23197651]
- Polg2 acts causally upstream of or within in utero embryonic development [PMID 23197651]
- Polg2 acts causally upstream of or within DNA repair [PMID 10666468]
- Polg2 acts causally upstream of or within mitochondrial DNA replication (input mt-Co1) [PMID 23197651]
Other statements:
- Polg2 (located in mitochondrion (part of brain)) [PMID 14651853]
- Polg2 (located in mitochondrion (part of liver)) [PMID 14651853]
- Polg2 (located in mitochondrion (part of metanephros)) [PMID 14651853]
- Polg2 (located in mitochondrion) [PMID 18614015]